Regulated entity: TRPM2
Type: protein
Organism: Homo sapiens
Identifier: O94759
Protein name: Transient receptor potential cation channel subfamily M member 2

Curated causal relations that act on it:
1. PRKCA (Protein kinase C alpha type) up-regulates the activity of TRPM2 by phosphorylation at Ser39 (NLRRSNSsLFKSWRL).
  Evidence (PMID 24337049; Homo sapiens): ROS production in endothelial cells or directly applying ROS induced PKCα activation and phosphorylation of TRPM2 at Ser 39. ROS production in endothelial cells or directly applying ROS induced PKCalpha activation and phosphorylation of TRPM2 at Ser 39.